beta-L-Rhamnose
KEGG compound C02338
Also called: beta-6-Deoxy-L-mannose; beta-L-Mannomethylose; beta-L-Rhamnopyranose

Properties:
* Formula: C6H12O5
* Exact mass: 164.0685
* Mol weight: 164.1565

Reactions:
* alpha-L-Rhamnose <=> beta-L-Rhamnose (R10819, EC 5.1.3.32)
* Rutin + H2O <=> Isoquercitrin + beta-L-Rhamnose (R13063, EC 3.2.1.40)
* Naringin + H2O <=> Naringenin 7-O-beta-D-glucoside + beta-L-Rhamnose (R13064, EC 3.2.1.40)

Cross-references:
* CAS: 6155-36-8
* PubChem: 5388
* ChEBI: 27586
* PDB-CCD: RM4[PDBj]
* NIKKAJI: J822.122G
